Organism: Homo sapiens
Category: Drug Action

Compounds and other labels in the diagram
Pralidoxime

Pathway: Pralidoxime Drug Metabolism Action Pathway (PW144844)